Organism: Homo sapiens

Regulation collected from pathway and interaction resources:
E2F4 (Transcription factor E2F4) induces transcription of [this gene product] [HTRI, HTRIdb, DoRothEA confidence D; PMID 11799066, 17531812]
FOXP3 (Forkhead box protein P3) regulates transcription of [this gene product] [HTRIdb; PMID 20554955]
hsa-miR-15a-5p targets the mRNA of [this gene product] [miRecords; PMID 18362358]
hsa-miR-16 targets the mRNA of [this gene product] [miRecords; PMID 18362358]

Intercellular roles and location: intracellular

Target: TRMT13
Identifier: Q9NUP7
Protein name: tRNA:m(4)X modification enzyme TRM13 homolog